Pathway figure: Using Biosensors to Study Protein–Protein Interaction in the Hippo Pathway
Paper: Using Biosensors to Study Protein–Protein Interaction in the Hippo Pathway. Alexander Pipchuk, et al. Front Cell Dev Biol. 2021;9:660137. PMC8107278, F1
Automatic matches of the figure's words to Homo sapiens gene names (unchecked): LATS1, MST1, SAV1, MOB2

Caption: Canonical Hippo signaling. When Hippo signaling is activated, MAP4 kinases or the MST1/2 kinases phosphorylate and activate the LATS family of kinases. The MST/LATS interaction is facilitated by MOB and SAV adaptor proteins. Activated LATS kinases subsequently phosphorylate the YAP and TAZ paralogs, which then associate with 14-3-3 proteins and are sequestered in the cytoplasm or degraded. When Hippo signaling is inactive, YAP/TAZ are not phosphorylated and are free to translocate to the nucleus, where they act as coactivators of transcription through interaction with TEAD family and other transcription factors. Image created with BioRender.com.
